SLC39A11
Organism: Homo sapiens
Identifier: Q8N1S5
Protein name: Zinc transporter ZIP11

Regulation collected from pathway and interaction resources:
1. AR (Androgen receptor) regulates transcription of SLC39A11 [HTRIdb; PMID 20610535]

Intercellular roles and location: intracellular, plasma membrane, receptor, transmembrane, transporter